MNXR206620: reaction in the MetaNetX namespace

Reaction: (2S,6R,10R)-trimethyl-hendecanoyl-CoA (MNXM1560417) + O2 (MNXM735438) = (2S,6R,10R)-trimethyl-2E-hendecenoyl-CoA (MNXM1560421) + H2O2 (MNXM732620)
Mass and charge balanced.
Compounds:
- (2S,6R,10R)-trimethyl-hendecanoyl-CoA (MNXM1560417; vmhM:CE5935), C35H58N7O17P3S, charge -4, SMILES CC(C)CCC[C@H](C)CCC[C@H](C)C(=O)SCCN=C([O-])CCN=C([O-])C(O)C(C)(C)COP(=O)(O)OP(=O)(O)OC[C@H]1O[C@@H](N2C=NC3=C(N)N=CN=C32)[C@@H](O)[C@H]1OP(=O)([O-])[O-]
- O2 (MNXM735438; chebi:15379), O2, charge 0, SMILES O=O
- (2S,6R,10R)-trimethyl-2E-hendecenoyl-CoA (MNXM1560421; vmhM:CE5941), C35H56N7O17P3S, charge -4, SMILES C/C(=C\CC[C@@H](C)CCCC(C)C)C(=O)SCCN=C([O-])CCN=C([O-])C(O)C(C)(C)COP(=O)(O)OP(=O)(O)OC[C@H]1O[C@@H](N2C=NC3=C(N)N=CN=C32)[C@@H](O)[C@H]1OP(=O)([O-])[O-]
- H2O2 (MNXM732620; chebi:16240), H2O2, charge 0, SMILES [H]OO[H]

The same reaction in each source database:
- VMH RE3089X: O2 + (2S,6R,10R)-trimethyl-hendecanoyl-CoA => Hydrogen peroxide + (2S,6R,10R)-trimethyl-2E-hendecenoyl-CoA
